3-methyl-2-oxobutanoate hydroxymethyltransferase
Rhea reaction RHEA:11824 (part 1 of 3)

Enzyme classification: EC 2.1.2.11, 3-methyl-2-oxobutanoate hydroxymethyltransferase
Equation: (6R)-5,10-methylene-5,6,7,8-tetrahydrofolate + 3-methyl-2-oxobutanoate + H2O = 2-dehydropantoate + (6S)-5,6,7,8-tetrahydrofolate
Participants:
- (6R)-5,10-methylene-5,6,7,8-tetrahydrofolate [(6R)-5,10-methylenetetrahydrofolate(2−)]: CHEBI:15636; formula C20H21N7O6, charge -2; SMILES Nc1nc2c(c(=O)[nH]1)N1CN(c3ccc(C(=O)N[C@@H](CCC(=O)[O-])C(=O)[O-])cc3)C[C@H]1CN2
- 3-methyl-2-oxobutanoate: CHEBI:11851; formula C5H7O3, charge -1; SMILES CC(C)C(=O)C(=O)[O-]
- H2O [water]: CHEBI:15377; formula H2O, charge 0; SMILES O
- 2-dehydropantoate: CHEBI:11561; formula C6H9O4, charge -1; SMILES CC(C)(CO)C(=O)C(=O)[O-]
- (6S)-5,6,7,8-tetrahydrofolate [(6S)-5,6,7,8-tetrahydrofolate(2−)]: CHEBI:57453; formula C19H21N7O6, charge -2; SMILES Nc1nc2c(c(=O)[nH]1)N[C@@H](CNc1ccc(C(=O)N[C@@H](CCC(=O)[O-])C(=O)[O-])cc1)CN2
Reaction SMILES (left to right): [H][C@]12CNC3=C(C(=O)NC(N)=N3)N1CN(C1=CC=C(C(=O)N[C@@H](CCC(=O)[O-])C(=O)[O-])C=C1)C2.CC(C)C(=O)C(=O)[O-].[H]O[H]>>CC(C)(CO)C(=O)C(=O)[O-].NC1=NC2=C(N[C@@H](CNC3=CC=C(C(=O)N[C@@H](CCC(=O)[O-])C(=O)[O-])C=C3)CN2)C(=O)N1
Status: approved, chemically balanced.
Gene Ontology function: GO:0003864 3-methyl-2-oxobutanoate hydroxymethyltransferase activity
Cross-references: EcoCyc 3-CH3-2-OXOBUTANOATE-OH-CH3-XFER-RXN; MetaCyc 3-CH3-2-OXOBUTANOATE-OH-CH3-XFER-RXN; KEGG R01226

Enzymes curated in Swiss-Prot (575 proteins, 560 organisms):
- Arabidopsis thaliana (Mouse-ear cress): KPHMT1, 3-methyl-2-oxobutanoate hydroxymethyltransferase 1, mitochondrial (O82357; experimental; PMID:14675432); KPHMT2, 3-methyl-2-oxobutanoate hydroxymethyltransferase 2, mitochondrial (Q9M315; experimental; PMID:14675432)
- Aspergillus nidulans (strain FGSC A4 / ATCC 38163 / CBS 112.46 / NRRL 194 / M139) (Emericella nidulans): panB, 3-methyl-2-oxobutanoate hydroxymethyltransferase (Q9Y7B6; experimental; PMID:10503542)
- Corynebacterium glutamicum (strain ATCC 13032 / DSM 20300 / JCM 1318 / BCRC 11384 / CCUG 27702 / LMG 3730 / NBRC 12168 / NCIMB 10025 / NRRL B-2784 / 534): panB, 3-methyl-2-oxobutanoate hydroxymethyltransferase (Q9X712; experimental; PMID:10223988)
- Escherichia coli (strain K12): panB, 3-methyl-2-oxobutanoate hydroxymethyltransferase (P31057; physiological direction left-to-right and right-to-left; experimental; PMID:6463, PMID:776976)
- Mycobacterium tuberculosis (strain ATCC 25618 / H37Rv): panB, 3-methyl-2-oxobutanoate hydroxymethyltransferase (P9WIL7; experimental; PMID:12515554)
- Thermococcus kodakarensis (strain ATCC BAA-918 / JCM 12380 / KOD1) (Pyrococcus kodakaraensis (strain KOD1)): panB, 3-methyl-2-oxobutanoate hydroxymethyltransferase (Q5JCY6; experimental; PMID:23941541)
- Acaryochloris marina (strain MBIC 11017): panB, 3-methyl-2-oxobutanoate hydroxymethyltransferase (B0BYP7; by sequence model)
- Acetivibrio thermocellus (strain ATCC 27405 / DSM 1237 / JCM 9322 / NBRC 103400 / NCIMB 10682 / NRRL B-4536 / VPI 7372) (Clostridium thermocellum): panB, 3-methyl-2-oxobutanoate hydroxymethyltransferase (A3DDV7; by sequence model)
- Acidithiobacillus ferrooxidans (strain ATCC 23270 / DSM 14882 / CIP 104768 / NCIMB 8455) (Ferrobacillus ferrooxidans (strain ATCC 23270)): panB, 3-methyl-2-oxobutanoate hydroxymethyltransferase (B7JBM8; by sequence model)
- Acidithiobacillus ferrooxidans (strain ATCC 53993 / BNL-5-31) (Leptospirillum ferrooxidans (ATCC 53993)): panB, 3-methyl-2-oxobutanoate hydroxymethyltransferase (B5ES07; by sequence model)
- Acidothermus cellulolyticus (strain ATCC 43068 / DSM 8971 / 11B): panB, 3-methyl-2-oxobutanoate hydroxymethyltransferase (A0LTD0; by sequence model)
- Acidovorax sp. (strain JS42): panB, 3-methyl-2-oxobutanoate hydroxymethyltransferase (A1WBI7; by sequence model)
- Acinetobacter baumannii (strain AB0057): panB, 3-methyl-2-oxobutanoate hydroxymethyltransferase (B7I682; by sequence model)
- Acinetobacter baumannii (strain AB307-0294): panB, 3-methyl-2-oxobutanoate hydroxymethyltransferase (B7H011; by sequence model)
- Acinetobacter baumannii (strain ACICU): panB, 3-methyl-2-oxobutanoate hydroxymethyltransferase (B2HTG4; by sequence model)
- Acinetobacter baumannii (strain AYE): panB, 3-methyl-2-oxobutanoate hydroxymethyltransferase (B0V5M5; by sequence model)
- Acinetobacter baumannii (strain SDF): panB, 3-methyl-2-oxobutanoate hydroxymethyltransferase (B0VKK4; by sequence model)
- Acinetobacter baylyi (strain ATCC 33305 / BD413 / ADP1): panB, 3-methyl-2-oxobutanoate hydroxymethyltransferase (Q6F854; by sequence model)
- Aeromonas hydrophila subsp. hydrophila (strain ATCC 7966 / DSM 30187 / BCRC 13018 / CCUG 14551 / JCM 1027 / KCTC 2358 / NCIMB 9240 / NCTC 8049): panB, 3-methyl-2-oxobutanoate hydroxymethyltransferase (A0KP07; by sequence model)
- Aeromonas salmonicida (strain A449): panB, 3-methyl-2-oxobutanoate hydroxymethyltransferase (A4SJ61; by sequence model)
- Aeropyrum pernix (strain ATCC 700893 / DSM 11879 / JCM 9820 / NBRC 100138 / K1): panB, 3-methyl-2-oxobutanoate hydroxymethyltransferase (Q9YE97; by sequence model)
- Afipia carboxidovorans (strain ATCC 49405 / DSM 1227 / KCTC 32145 / OM5) (Oligotropha carboxidovorans): panB, 3-methyl-2-oxobutanoate hydroxymethyltransferase (B6JGY0; by sequence model)
- Agrobacterium fabrum (strain C58 / ATCC 33970) (Agrobacterium tumefaciens (strain C58)): panB, 3-methyl-2-oxobutanoate hydroxymethyltransferase (Q8UA91; by sequence model)
- Albidiferax ferrireducens (strain ATCC BAA-621 / DSM 15236 / T118) (Rhodoferax ferrireducens): panB, 3-methyl-2-oxobutanoate hydroxymethyltransferase (Q21U09; by sequence model)
- Alcanivorax borkumensis (strain ATCC 700651 / DSM 11573 / NCIMB 13689 / SK2): panB, 3-methyl-2-oxobutanoate hydroxymethyltransferase (Q0VSR3; by sequence model)
- Aliarcobacter butzleri (strain RM4018) (Arcobacter butzleri): panB, 3-methyl-2-oxobutanoate hydroxymethyltransferase (A8EVP8; by sequence model)
- Aliivibrio fischeri (strain ATCC 700601 / ES114) (Vibrio fischeri): panB2, 3-methyl-2-oxobutanoate hydroxymethyltransferase 2 (Q5DZU8; by sequence model); panB1, 3-methyl-2-oxobutanoate hydroxymethyltransferase 1 (Q5E2T2; by sequence model)
- Aliivibrio fischeri (strain MJ11) (Vibrio fischeri): panB, 3-methyl-2-oxobutanoate hydroxymethyltransferase (B5FB05; by sequence model)
- Aliivibrio salmonicida (strain LFI1238) (Vibrio salmonicida (strain LFI1238)): panB, 3-methyl-2-oxobutanoate hydroxymethyltransferase (B6ELE1; by sequence model)
- Alkalilimnicola ehrlichii (strain ATCC BAA-1101 / DSM 17681 / MLHE-1): panB, 3-methyl-2-oxobutanoate hydroxymethyltransferase (Q0AB69; by sequence model)
- Alkaliphilus metalliredigens (strain QYMF): panB, 3-methyl-2-oxobutanoate hydroxymethyltransferase (A6TMH9; by sequence model)
- Alteromonas mediterranea (strain DSM 17117 / CIP 110805 / LMG 28347 / Deep ecotype): panB, 3-methyl-2-oxobutanoate hydroxymethyltransferase (B4RYN8; by sequence model)
- Anaeromyxobacter dehalogenans (strain 2CP-C): panB, 3-methyl-2-oxobutanoate hydroxymethyltransferase (Q2IFU2; by sequence model)
- Anaeromyxobacter dehalogenans (strain ATCC BAA-258 / DSM 21875 / 2CP-1): panB, 3-methyl-2-oxobutanoate hydroxymethyltransferase (B8J7G7; by sequence model)
- Anaeromyxobacter sp. (strain Fw109-5): panB, 3-methyl-2-oxobutanoate hydroxymethyltransferase (A7HGZ2; by sequence model)
- Anaeromyxobacter sp. (strain K): panB, 3-methyl-2-oxobutanoate hydroxymethyltransferase (B4UDZ3; by sequence model)
- Anaplasma marginale (strain Florida): panB, 3-methyl-2-oxobutanoate hydroxymethyltransferase (B9KHN0; by sequence model)
- Anaplasma marginale (strain St. Maries): panB, 3-methyl-2-oxobutanoate hydroxymethyltransferase (Q5PBP6; by sequence model)
- Aquifex aeolicus (strain VF5): panB, 3-methyl-2-oxobutanoate hydroxymethyltransferase (O67783; by sequence model)
- Aromatoleum aromaticum (strain DSM 19018 / LMG 30748 / EbN1) (Azoarcus sp. (strain EbN1)): panB, 3-methyl-2-oxobutanoate hydroxymethyltransferase (Q5NXQ3; by sequence model)
- Arthrobacter sp. (strain FB24): panB, 3-methyl-2-oxobutanoate hydroxymethyltransferase (A0JVB5; by sequence model)
- Azoarcus olearius: panB, 3-methyl-2-oxobutanoate hydroxymethyltransferase (A1KAA5; by sequence model)
- Azobacteroides pseudotrichonymphae genomovar. CFP2: panB, 3-methyl-2-oxobutanoate hydroxymethyltransferase (B6YS36; by sequence model)
- Bacillus anthracis: panB, 3-methyl-2-oxobutanoate hydroxymethyltransferase (Q81ST3; by sequence model)
- Bacillus anthracis (strain A0248): panB, 3-methyl-2-oxobutanoate hydroxymethyltransferase (C3P5Q9; by sequence model)
- Bacillus anthracis (strain CDC 684 / NRRL 3495): panB, 3-methyl-2-oxobutanoate hydroxymethyltransferase (C3L8Q0; by sequence model)
- Bacillus cereus (strain 03BB102): panB, 3-methyl-2-oxobutanoate hydroxymethyltransferase (C1EN36; by sequence model)
- Bacillus cereus (strain AH187): panB, 3-methyl-2-oxobutanoate hydroxymethyltransferase (B7HL53; by sequence model)
- Bacillus cereus (strain AH820): panB, 3-methyl-2-oxobutanoate hydroxymethyltransferase (B7JHQ6; by sequence model)
- Bacillus cereus (strain ATCC 10987 / NRS 248): panB, 3-methyl-2-oxobutanoate hydroxymethyltransferase (Q73AV4; by sequence model)
- Bacillus cereus (strain ATCC 14579 / DSM 31 / CCUG 7414 / JCM 2152 / NBRC 15305 / NCIMB 9373 / NCTC 2599 / NRRL B-3711): panB, 3-methyl-2-oxobutanoate hydroxymethyltransferase (Q81FN7; by sequence model)
- Bacillus cereus (strain B4264): panB, 3-methyl-2-oxobutanoate hydroxymethyltransferase (B7HHU3; by sequence model)
- Bacillus cereus (strain G9842): panB, 3-methyl-2-oxobutanoate hydroxymethyltransferase (B7IPB7; by sequence model)
- Bacillus cereus (strain ZK / E33L): panB, 3-methyl-2-oxobutanoate hydroxymethyltransferase (Q63DJ3; by sequence model)
- Bacillus cytotoxicus (strain DSM 22905 / CIP 110041 / 391-98 / NVH 391-98): panB, 3-methyl-2-oxobutanoate hydroxymethyltransferase (A7GN76; by sequence model)
- Bacillus licheniformis (strain ATCC 14580 / DSM 13 / JCM 2505 / CCUG 7422 / NBRC 12200 / NCIMB 9375 / NCTC 10341 / NRRL NRS-1264 / Gibson 46): panB, 3-methyl-2-oxobutanoate hydroxymethyltransferase (Q65I56; by sequence model)
- Bacillus mycoides (strain KBAB4) (Bacillus weihenstephanensis): panB, 3-methyl-2-oxobutanoate hydroxymethyltransferase (A9VME9; by sequence model)
- Bacillus pumilus (strain SAFR-032): panB, 3-methyl-2-oxobutanoate hydroxymethyltransferase (A8FEH7; by sequence model)
- Bacillus subtilis (strain 168): panB, 3-methyl-2-oxobutanoate hydroxymethyltransferase (P52996; by sequence model)
- Bacillus thuringiensis (strain Al Hakam): panB, 3-methyl-2-oxobutanoate hydroxymethyltransferase (A0RBZ2; by sequence model)
- Bacillus thuringiensis subsp. konkukian (strain 97-27): panB, 3-methyl-2-oxobutanoate hydroxymethyltransferase (Q6HL16; by sequence model)
- Bacillus velezensis (strain DSM 23117 / BGSC 10A6 / LMG 26770 / FZB42) (Bacillus amyloliquefaciens subsp. plantarum): panB, 3-methyl-2-oxobutanoate hydroxymethyltransferase (A7Z5Z4; by sequence model)
- Bacteroides fragilis (strain ATCC 25285 / DSM 2151 / CCUG 4856 / JCM 11019 / LMG 10263 / NCTC 9343 / Onslow / VPI 2553 / EN-2): panB, 3-methyl-2-oxobutanoate hydroxymethyltransferase (Q5LD96; by sequence model)
- Bacteroides fragilis (strain YCH46): panB, 3-methyl-2-oxobutanoate hydroxymethyltransferase (Q64UB9; by sequence model)
- Bacteroides thetaiotaomicron (strain ATCC 29148 / DSM 2079 / JCM 5827 / CCUG 10774 / NCTC 10582 / VPI-5482 / E50): panB, 3-methyl-2-oxobutanoate hydroxymethyltransferase (Q8A9W7; by sequence model)
- Bartonella bacilliformis (strain ATCC 35685 / KC583 / Herrer 020/F12,63): panB, 3-methyl-2-oxobutanoate hydroxymethyltransferase (A1US40; by sequence model)
- Bartonella henselae (strain ATCC 49882 / DSM 28221 / CCUG 30454 / Houston 1) (Rochalimaea henselae): panB, 3-methyl-2-oxobutanoate hydroxymethyltransferase (Q6G5H3; by sequence model)
- Bartonella quintana (strain Toulouse) (Rochalimaea quintana): panB, 3-methyl-2-oxobutanoate hydroxymethyltransferase (Q6G078; by sequence model)
- Bartonella tribocorum (strain DSM 28219 / CCUG 45778 / CIP 105476 / IBS 506): panB, 3-methyl-2-oxobutanoate hydroxymethyltransferase (A9IRP2; by sequence model)
- Baumannia cicadellinicola subsp. Homalodisca coagulata: panB, 3-methyl-2-oxobutanoate hydroxymethyltransferase (Q1LTN1; by sequence model)
- Bdellovibrio bacteriovorus (strain ATCC 15356 / DSM 50701 / NCIMB 9529 / HD100): panB, 3-methyl-2-oxobutanoate hydroxymethyltransferase (Q6MHI3; by sequence model)
- Bordetella bronchiseptica (strain ATCC BAA-588 / NCTC 13252 / RB50) (Alcaligenes bronchisepticus): panB, 3-methyl-2-oxobutanoate hydroxymethyltransferase (Q7WER7; by sequence model)
- Bordetella parapertussis (strain 12822 / ATCC BAA-587 / NCTC 13253): panB, 3-methyl-2-oxobutanoate hydroxymethyltransferase (Q7W3E7; by sequence model)
- Bordetella pertussis (strain Tohama I / ATCC BAA-589 / NCTC 13251): panB, 3-methyl-2-oxobutanoate hydroxymethyltransferase (Q7VV53; by sequence model)
- Bordetella petrii (strain ATCC BAA-461 / DSM 12804 / CCUG 43448 / CIP 107267 / Se-1111R): panB, 3-methyl-2-oxobutanoate hydroxymethyltransferase (A9IHJ7; by sequence model)
- Bradyrhizobium diazoefficiens (strain JCM 10833 / BCRC 13528 / IAM 13628 / NBRC 14792 / USDA 110): panB3, 3-methyl-2-oxobutanoate hydroxymethyltransferase 3 (Q89MZ4; by sequence model); panB1, 3-methyl-2-oxobutanoate hydroxymethyltransferase 1 (Q89TZ6; by sequence model); panB2, 3-methyl-2-oxobutanoate hydroxymethyltransferase 2 (Q9AMS0; by sequence model)
- Brucella abortus (strain 2308): panB, 3-methyl-2-oxobutanoate hydroxymethyltransferase (Q2YPI1; by sequence model)
- Brucella abortus (strain S19): panB, 3-methyl-2-oxobutanoate hydroxymethyltransferase (B2S9H9; by sequence model)
- Brucella abortus biovar 1 (strain 9-941): panB, 3-methyl-2-oxobutanoate hydroxymethyltransferase (Q57F29; by sequence model)
- Brucella canis (strain ATCC 23365 / NCTC 10854 / RM-666): panB, 3-methyl-2-oxobutanoate hydroxymethyltransferase (A9M8B3; by sequence model)
- Brucella melitensis biotype 1 (strain ATCC 23456 / CCUG 17765 / NCTC 10094 / 16M): panB, 3-methyl-2-oxobutanoate hydroxymethyltransferase (P65654; by sequence model)
- Brucella melitensis biotype 2 (strain ATCC 23457): panB, 3-methyl-2-oxobutanoate hydroxymethyltransferase (C0RH46; by sequence model)
- Brucella suis (strain ATCC 23445 / NCTC 10510): panB, 3-methyl-2-oxobutanoate hydroxymethyltransferase (B0CJW1; by sequence model)
- Brucella suis biovar 1 (strain 1330): panB, 3-methyl-2-oxobutanoate hydroxymethyltransferase (P65655; by sequence model)
- Buchnera aphidicola subsp. Acyrthosiphon pisum (strain 5A): panB, 3-methyl-2-oxobutanoate hydroxymethyltransferase (B8D8Z6; by sequence model)
- Buchnera aphidicola subsp. Acyrthosiphon pisum (strain APS) (Acyrthosiphon pisum symbiotic bacterium): panB, 3-methyl-2-oxobutanoate hydroxymethyltransferase (P57293; by sequence model)
- Buchnera aphidicola subsp. Acyrthosiphon pisum (strain Tuc7): panB, 3-methyl-2-oxobutanoate hydroxymethyltransferase (B8D7A1; by sequence model)
- Buchnera aphidicola subsp. Schizaphis graminum (strain Sg): panB, 3-methyl-2-oxobutanoate hydroxymethyltransferase (Q8K9U6; by sequence model)
- Burkholderia ambifaria (strain ATCC BAA-244 / DSM 16087 / CCUG 44356 / LMG 19182 / AMMD) (Burkholderia cepacia (strain AMMD)): panB2, 3-methyl-2-oxobutanoate hydroxymethyltransferase 2 (Q0B4Z6; by sequence model); panB1, 3-methyl-2-oxobutanoate hydroxymethyltransferase 1 (Q0BI15; by sequence model)
- Burkholderia cenocepacia (strain HI2424): panB2, 3-methyl-2-oxobutanoate hydroxymethyltransferase 2 (A0AXR0; by sequence model); panB1, 3-methyl-2-oxobutanoate hydroxymethyltransferase 1 (A0K4T1; by sequence model)
- Burkholderia lata (strain ATCC 17760 / DSM 23089 / LMG 22485 / NCIMB 9086 / R18194 / 383): panB1, 3-methyl-2-oxobutanoate hydroxymethyltransferase 1 (Q391N3; by sequence model); panB2, 3-methyl-2-oxobutanoate hydroxymethyltransferase 2 (Q39JC5; by sequence model)
- Burkholderia mallei (strain ATCC 23344): panB, 3-methyl-2-oxobutanoate hydroxymethyltransferase (Q62HD8; by sequence model)
- Burkholderia mallei (strain NCTC 10229): panB, 3-methyl-2-oxobutanoate hydroxymethyltransferase (A2S561; by sequence model)
- Burkholderia mallei (strain NCTC 10247): panB, 3-methyl-2-oxobutanoate hydroxymethyltransferase (A3MN95; by sequence model)
- Burkholderia mallei (strain SAVP1): panB, 3-methyl-2-oxobutanoate hydroxymethyltransferase (A1V0V0; by sequence model)
- Burkholderia multivorans (strain ATCC 17616 / 249): panB, 3-methyl-2-oxobutanoate hydroxymethyltransferase (A9AGB5; by sequence model)
- Burkholderia orbicola (strain AU 1054): panB, 3-methyl-2-oxobutanoate hydroxymethyltransferase (Q1BYX0; by sequence model)
- Burkholderia pseudomallei (strain 1106a): panB, 3-methyl-2-oxobutanoate hydroxymethyltransferase (A3NYX3; by sequence model)
- Burkholderia pseudomallei (strain 1710b): panB, 3-methyl-2-oxobutanoate hydroxymethyltransferase (Q3JP15; by sequence model)
- Burkholderia pseudomallei (strain 668): panB, 3-methyl-2-oxobutanoate hydroxymethyltransferase (A3ND64; by sequence model)
- Burkholderia pseudomallei (strain K96243): panB, 3-methyl-2-oxobutanoate hydroxymethyltransferase (Q63R49; by sequence model)
- Burkholderia thailandensis (strain ATCC 700388 / DSM 13276 / CCUG 48851 / CIP 106301 / E264): panB, 3-methyl-2-oxobutanoate hydroxymethyltransferase (Q2SYZ1; by sequence model)
- Burkholderia vietnamiensis (strain G4 / LMG 22486) (Burkholderia cepacia (strain R1808)): panB, 3-methyl-2-oxobutanoate hydroxymethyltransferase (A4JBS4; by sequence model)
- Caldicellulosiruptor bescii (strain ATCC BAA-1888 / DSM 6725 / KCTC 15123 / Z-1320) (Anaerocellum thermophilum): panB, 3-methyl-2-oxobutanoate hydroxymethyltransferase (B9ML78; by sequence model)
- Caldicellulosiruptor saccharolyticus (strain ATCC 43494 / DSM 8903 / Tp8T 6331): panB, 3-methyl-2-oxobutanoate hydroxymethyltransferase (A4XMZ4; by sequence model)
- Caldivirga maquilingensis (strain ATCC 700844 / DSM 13496 / JCM 10307 / IC-167): panB, 3-methyl-2-oxobutanoate hydroxymethyltransferase (A8MAX6; by sequence model)
- Campylobacter concisus (strain 13826): panB, 3-methyl-2-oxobutanoate hydroxymethyltransferase (A7ZEL6; by sequence model)
- Campylobacter curvus (strain 525.92): panB, 3-methyl-2-oxobutanoate hydroxymethyltransferase (A7GZP8; by sequence model)
- Campylobacter fetus subsp. fetus (strain 82-40): panB, 3-methyl-2-oxobutanoate hydroxymethyltransferase (A0RN82; by sequence model)
- Campylobacter jejuni (strain RM1221): panB, 3-methyl-2-oxobutanoate hydroxymethyltransferase (Q5HWH3; by sequence model)
- Campylobacter jejuni subsp. doylei (strain ATCC BAA-1458 / RM4099 / 269.97): panB, 3-methyl-2-oxobutanoate hydroxymethyltransferase (A7H574; by sequence model)
- Campylobacter jejuni subsp. jejuni serotype O:2 (strain ATCC 700819 / NCTC 11168): panB, 3-methyl-2-oxobutanoate hydroxymethyltransferase (Q9PIK1; by sequence model)
- Campylobacter jejuni subsp. jejuni serotype O:23/36 (strain 81-176): panB, 3-methyl-2-oxobutanoate hydroxymethyltransferase (Q29W37; by sequence model)
- Campylobacter jejuni subsp. jejuni serotype O:6 (strain 81116 / NCTC 11828): panB, 3-methyl-2-oxobutanoate hydroxymethyltransferase (A8FK87; by sequence model)
- Carboxydothermus hydrogenoformans (strain ATCC BAA-161 / DSM 6008 / Z-2901): panB, 3-methyl-2-oxobutanoate hydroxymethyltransferase (Q3A9L0; by sequence model)
- Caulobacter vibrioides (strain ATCC 19089 / CIP 103742 / CB 15) (Caulobacter crescentus): panB, 3-methyl-2-oxobutanoate hydroxymethyltransferase (Q9A7R9; by sequence model)
- Caulobacter vibrioides (strain NA1000 / CB15N) (Caulobacter crescentus): panB, 3-methyl-2-oxobutanoate hydroxymethyltransferase (B8GVL8; by sequence model)
- Cenarchaeum symbiosum (strain A): panB, 3-methyl-2-oxobutanoate hydroxymethyltransferase (A0RXQ5; by sequence model)
- Cereibacter sphaeroides (strain ATCC 17023 / DSM 158 / JCM 6121 / CCUG 31486 / LMG 2827 / NBRC 12203 / NCIMB 8253 / ATH 2.4.1.) (Rhodobacter sphaeroides): panB, 3-methyl-2-oxobutanoate hydroxymethyltransferase (Q3J5N1; by sequence model)
- Cereibacter sphaeroides (strain ATCC 17025 / ATH 2.4.3) (Rhodobacter sphaeroides): panB, 3-methyl-2-oxobutanoate hydroxymethyltransferase (A4WVH0; by sequence model)
- Cereibacter sphaeroides (strain ATCC 17029 / ATH 2.4.9) (Rhodobacter sphaeroides): panB, 3-methyl-2-oxobutanoate hydroxymethyltransferase (A3PGQ2; by sequence model)
- Chelativorans sp. (strain BNC1): panB, 3-methyl-2-oxobutanoate hydroxymethyltransferase (Q11F82; by sequence model)
- Chlorobaculum parvum (strain DSM 263 / NCIMB 8327) (Chlorobium vibrioforme subsp. thiosulfatophilum): panB, 3-methyl-2-oxobutanoate hydroxymethyltransferase (B3QMS8; by sequence model)
- Chlorobaculum tepidum (strain ATCC 49652 / DSM 12025 / NBRC 103806 / TLS) (Chlorobium tepidum): panB, 3-methyl-2-oxobutanoate hydroxymethyltransferase (Q8KCS2; by sequence model)
- Chlorobium chlorochromatii (strain CaD3): panB, 3-methyl-2-oxobutanoate hydroxymethyltransferase (Q3AS53; by sequence model)
- Chlorobium limicola (strain DSM 245 / NBRC 103803 / 6330): panB, 3-methyl-2-oxobutanoate hydroxymethyltransferase (B3EDF1; by sequence model)
- Chlorobium luteolum (strain DSM 273 / BCRC 81028 / 2530) (Pelodictyon luteolum): panB, 3-methyl-2-oxobutanoate hydroxymethyltransferase (Q3B394; by sequence model)
- Chlorobium phaeobacteroides (strain BS1): panB, 3-methyl-2-oxobutanoate hydroxymethyltransferase (B3EQ18; by sequence model)
- Chlorobium phaeobacteroides (strain DSM 266 / SMG 266 / 2430): panB, 3-methyl-2-oxobutanoate hydroxymethyltransferase (A1BH02; by sequence model)
- Chlorobium phaeovibrioides (strain DSM 265 / 1930) (Prosthecochloris vibrioformis (strain DSM 265)): panB, 3-methyl-2-oxobutanoate hydroxymethyltransferase (A4SE31; by sequence model)
- Chloroflexus aggregans (strain MD-66 / DSM 9485): panB, 3-methyl-2-oxobutanoate hydroxymethyltransferase (B8G644; by sequence model)
- Chloroflexus aurantiacus (strain ATCC 29364 / DSM 637 / Y-400-fl): panB, 3-methyl-2-oxobutanoate hydroxymethyltransferase (B9LII0; by sequence model)
- Chloroflexus aurantiacus (strain ATCC 29366 / DSM 635 / J-10-fl): panB, 3-methyl-2-oxobutanoate hydroxymethyltransferase (A9WFR7; by sequence model)
- Christiangramia forsetii (strain DSM 17595 / CGMCC 1.15422 / KT0803) (Gramella forsetii): panB, 3-methyl-2-oxobutanoate hydroxymethyltransferase (A0M360; by sequence model)
- Chromobacterium violaceum (strain ATCC 12472 / DSM 30191 / JCM 1249 / CCUG 213 / NBRC 12614 / NCIMB 9131 / NCTC 9757 / MK): panB, 3-methyl-2-oxobutanoate hydroxymethyltransferase (Q7NXJ1; by sequence model)
- Chromohalobacter israelensis (strain ATCC BAA-138 / DSM 3043 / CIP 106854 / NCIMB 13768 / 1H11) (Chromohalobacter salexigens): panB, 3-methyl-2-oxobutanoate hydroxymethyltransferase (Q1QSZ9; by sequence model)
- Citrifermentans bemidjiense (strain ATCC BAA-1014 / DSM 16622 / JCM 12645 / Bem) (Geobacter bemidjiensis): panB, 3-methyl-2-oxobutanoate hydroxymethyltransferase (B5E846; by sequence model)
- Citrobacter koseri (strain ATCC BAA-895 / CDC 4225-83 / SGSC4696): panB, 3-methyl-2-oxobutanoate hydroxymethyltransferase (A8ALE9; by sequence model)
- Clostridioides difficile (strain 630) (Peptoclostridium difficile): panB, 3-methyl-2-oxobutanoate hydroxymethyltransferase (Q18C32; by sequence model)
- Clostridium acetobutylicum (strain ATCC 824 / DSM 792 / JCM 1419 / IAM 19013 / LMG 5710 / NBRC 13948 / NRRL B-527 / VKM B-1787 / 2291 / W): panB, 3-methyl-2-oxobutanoate hydroxymethyltransferase (Q97F39; by sequence model)
- Clostridium beijerinckii (strain ATCC 51743 / NCIMB 8052) (Clostridium acetobutylicum): panB, 3-methyl-2-oxobutanoate hydroxymethyltransferase (A6LWN6; by sequence model)
- Clostridium botulinum (strain 657 / Type Ba4): panB, 3-methyl-2-oxobutanoate hydroxymethyltransferase (C3L035; by sequence model)
- Clostridium botulinum (strain ATCC 19397 / Type A): panB, 3-methyl-2-oxobutanoate hydroxymethyltransferase (A7FR60; by sequence model)
- Clostridium botulinum (strain Alaska E43 / Type E3): panB, 3-methyl-2-oxobutanoate hydroxymethyltransferase (B2V1L8; by sequence model)
- Clostridium botulinum (strain Kyoto / Type A2): panB, 3-methyl-2-oxobutanoate hydroxymethyltransferase (C1FS97; by sequence model)
- Clostridium botulinum (strain Langeland / NCTC 10281 / Type F): panB, 3-methyl-2-oxobutanoate hydroxymethyltransferase (A7GAI6; by sequence model)
- Clostridium botulinum (strain Loch Maree / Type A3): panB, 3-methyl-2-oxobutanoate hydroxymethyltransferase (B1KUY7; by sequence model)
- Clostridium botulinum (strain Okra / Type B1): panB, 3-methyl-2-oxobutanoate hydroxymethyltransferase (B1IEL6; by sequence model)
- Clostridium kluyveri (strain ATCC 8527 / DSM 555 / NBRC 12016 / NCIMB 10680 / K1): panB, 3-methyl-2-oxobutanoate hydroxymethyltransferase (A5N5W0; by sequence model)
- Clostridium novyi (strain NT): panB, 3-methyl-2-oxobutanoate hydroxymethyltransferase (A0PXQ3; by sequence model)
- Colwellia psychrerythraea (strain 34H / ATCC BAA-681) (Vibrio psychroerythus): panB, 3-methyl-2-oxobutanoate hydroxymethyltransferase (Q47W60; by sequence model)
- Corynebacterium diphtheriae (strain ATCC 700971 / NCTC 13129 / Biotype gravis): panB, 3-methyl-2-oxobutanoate hydroxymethyltransferase (Q6NEB7; by sequence model)
- Corynebacterium efficiens (strain DSM 44549 / YS-314 / AJ 12310 / JCM 11189 / NBRC 100395): panB, 3-methyl-2-oxobutanoate hydroxymethyltransferase (Q8FUA5; by sequence model)
- Corynebacterium glutamicum (strain R): panB, 3-methyl-2-oxobutanoate hydroxymethyltransferase (A4QAA6; by sequence model)
- Corynebacterium jeikeium (strain K411): panB, 3-methyl-2-oxobutanoate hydroxymethyltransferase (Q4JWH1; by sequence model)
- Coxiella burnetii (strain CbuG_Q212) (Coxiella burnetii (strain Q212)): panB, 3-methyl-2-oxobutanoate hydroxymethyltransferase (B6J1Q3; by sequence model)
- Coxiella burnetii (strain CbuK_Q154) (Coxiella burnetii (strain Q154)): panB, 3-methyl-2-oxobutanoate hydroxymethyltransferase (B6J9H8; by sequence model)
- Coxiella burnetii (strain Dugway 5J108-111): panB, 3-methyl-2-oxobutanoate hydroxymethyltransferase (A9KEG7; by sequence model)
- Coxiella burnetii (strain RSA 493 / Nine Mile phase I): panB, 3-methyl-2-oxobutanoate hydroxymethyltransferase (Q83EA2; by sequence model)
- Cronobacter sakazakii (strain ATCC BAA-894) (Enterobacter sakazakii): panB, 3-methyl-2-oxobutanoate hydroxymethyltransferase (A7MGP6; by sequence model)
- Cupriavidus metallidurans (strain ATCC 43123 / DSM 2839 / NBRC 102507 / CH34) (Ralstonia metallidurans): panB, 3-methyl-2-oxobutanoate hydroxymethyltransferase (Q1LJ86; by sequence model)
- Cupriavidus necator (strain ATCC 17699 / DSM 428 / KCTC 22496 / NCIMB 10442 / H16 / Stanier 337) (Ralstonia eutropha): panB, 3-methyl-2-oxobutanoate hydroxymethyltransferase (Q0K762; by sequence model)
- Cupriavidus pinatubonensis (strain JMP 134 / LMG 1197) (Cupriavidus necator (strain JMP 134)): panB, 3-methyl-2-oxobutanoate hydroxymethyltransferase (Q46XJ2; by sequence model)
- Cupriavidus taiwanensis (strain DSM 17343 / BCRC 17206 / CCUG 44338 / CIP 107171 / LMG 19424 / R1) (Ralstonia taiwanensis (strain LMG 19424)): panB, 3-methyl-2-oxobutanoate hydroxymethyltransferase (B3R6G5; by sequence model)
- Cyanothece sp. (strain PCC 7425 / ATCC 29141): panB, 3-methyl-2-oxobutanoate hydroxymethyltransferase (B8HWP9; by sequence model)
- Cytophaga hutchinsonii (strain ATCC 33406 / DSM 1761 / CIP 103989 / NBRC 15051 / NCIMB 9469 / D465): panB, 3-methyl-2-oxobutanoate hydroxymethyltransferase (Q11Q55; by sequence model)
- Dechloromonas aromatica (strain RCB): panB, 3-methyl-2-oxobutanoate hydroxymethyltransferase (Q47B66; by sequence model)
- Dehalococcoides mccartyi (strain ATCC BAA-2100 / JCM 16839 / KCTC 5957 / BAV1): panB, 3-methyl-2-oxobutanoate hydroxymethyltransferase (A5FR68; by sequence model)
- Dehalococcoides mccartyi (strain ATCC BAA-2266 / KCTC 15142 / 195) (Dehalococcoides ethenogenes (strain 195)): panB, 3-methyl-2-oxobutanoate hydroxymethyltransferase (Q3Z8B4; by sequence model)
- Dehalococcoides mccartyi (strain CBDB1): panB, 3-methyl-2-oxobutanoate hydroxymethyltransferase (Q3ZXG0; by sequence model)
- Deinococcus deserti (strain DSM 17065 / CIP 109153 / LMG 22923 / VCD115): panB, 3-methyl-2-oxobutanoate hydroxymethyltransferase (C1CX98; by sequence model)
- Deinococcus geothermalis (strain DSM 11300 / CIP 105573 / AG-3a): panB, 3-methyl-2-oxobutanoate hydroxymethyltransferase (Q1J1C0; by sequence model)
- Deinococcus radiodurans (strain ATCC 13939 / DSM 20539 / JCM 16871 / CCUG 27074 / LMG 4051 / NBRC 15346 / NCIMB 9279 / VKM B-1422 / R1): panB, 3-methyl-2-oxobutanoate hydroxymethyltransferase (Q9RR81; by sequence model)
- Delftia acidovorans (strain DSM 14801 / SPH-1): panB, 3-methyl-2-oxobutanoate hydroxymethyltransferase (A9BV02; by sequence model)
- Desulfatibacillum aliphaticivorans: panB, 3-methyl-2-oxobutanoate hydroxymethyltransferase (B8FFR9; by sequence model)
- Desulfitobacterium hafniense (strain DSM 10664 / DCB-2): panB, 3-methyl-2-oxobutanoate hydroxymethyltransferase (B8G1S3; by sequence model)
- Desulfitobacterium hafniense (strain Y51): panB, 3-methyl-2-oxobutanoate hydroxymethyltransferase (Q250S5; by sequence model)
- Desulforapulum autotrophicum (strain ATCC 43914 / DSM 3382 / VKM B-1955 / HRM2) (Desulfobacterium autotrophicum): panB, 3-methyl-2-oxobutanoate hydroxymethyltransferase (C0QFH9; by sequence model)
- Desulfotalea psychrophila (strain LSv54 / DSM 12343): panB, 3-methyl-2-oxobutanoate hydroxymethyltransferase (Q6AJ44; by sequence model)
